Compound: Gallocatechin-(4alpha->8)-epigallocatechin
KEGG compound C10227

[Properties]
  Formula: C30H26O14
  Exact mass: 610.1323
  Mol weight: 610.52

[Classification]
  Lipids > PK  Polyketides > PK12 Flavonoids > PK1203 Proanthocyanidins
  Phytochemical compounds > Flavonoids > Complex flavonoids > Proanthocyanidins

[Cross-references]
  CAS: 68964-95-4
  PubChem: 12413
  ChEBI: 5270
  LIPIDMAPS: LMPK12030010
  KNApSAcK: C00002923
  J-GLOBAL: J868.136H
